Reaction: 3'-phosphoadenylylsulfate:taurolithocholate sulfotransferase
KEGG reaction R03987

Equation
3'-Phosphoadenylyl sulfate + Taurolithocholate <=> Adenosine 3',5'-bisphosphate + Taurolithocholate sulfate

Compounds
* 3'-Phosphoadenylyl sulfate (C00053, C10H15N5O13P2S)
* Adenosine 3',5'-bisphosphate (C00054, C10H15N5O10P2)
* Taurolithocholate (C02592, C26H45NO5S)
* Taurolithocholate sulfate (C03642, C26H45NO8S2)

Substrate-product pairs
* 3'-Phosphoadenylyl sulfate / Adenosine 3',5'-bisphosphate (RC00007)
* Taurolithocholate / Taurolithocholate sulfate (RC00231)

Enzymes
* bile-salt sulfotransferase (EC 2.8.2.14)

Cross-references
* RHEA: 14016
